monocyte locomotion inhibitory factor
Homo sapiens, Comparative Toxicogenomics Database, MeSH C430647

Monocyte locomotion inhibitory factor results in increased secretion of protein:
- IFNG, IL10, IL1B, IL2, IL5, IL6 (PMID 16374615)

Interactions in context:
- monocyte locomotion inhibitory factor inhibits the reaction [Tetradecanoylphorbol Acetate results in increased secretion of IFNG protein] (PMID 16374615)
- monocyte locomotion inhibitory factor promotes the reaction [Tetradecanoylphorbol Acetate results in increased secretion of IL10 protein] (PMID 16374615)
- monocyte locomotion inhibitory factor inhibits the reaction [Tetradecanoylphorbol Acetate results in increased secretion of IL1B protein] (PMID 16374615)
- monocyte locomotion inhibitory factor promotes the reaction [Tetradecanoylphorbol Acetate results in increased secretion of IL2 protein] (PMID 16374615)
- monocyte locomotion inhibitory factor inhibits the reaction [Tetradecanoylphorbol Acetate results in increased secretion of IL5 protein] (PMID 16374615)
- monocyte locomotion inhibitory factor inhibits the reaction [Tetradecanoylphorbol Acetate results in increased secretion of IL6 protein] (PMID 16374615)
